Reaction: H+ + NADPH + O2 + 4-Hydroxybenzoate <-> H2O + NADP+ + 2,5-Dihydroxybenzoate (SABIO-RK)
MetaNetX Reaction: MNXR131630

Klebsiella pneumoniae: With NADH or NADPH as one donor, and incorporation of one atom of oxygen (EC 1.14.13).
  H+ + 4-Hydroxybenzoate + O2 + NADPH => NADP+ + 2,5-Dihydroxybenzoate + H2O; rate law Michaelis-Menten; pH 7.5, 30 °C; concentration(4-Hydroxybenzoate) 0.002 to 0.1 M, Km(NADPH) 8e-05 M
  H+ + O2 + NADPH + 4-Hydroxybenzoate => H2O + 2,5-Dihydroxybenzoate + NADP+; rate law Michaelis-Menten; pH 7.5, 30 °C; concentration(NADPH) 0.00016 M, Km(4-Hydroxybenzoate) 3e-05 M